4-Hydroxyindole-3-carbonyl nitrile
KEGG compound C22016
Also called: 2-(4-Hydroxy-1H-indole-3-yl)-2-oxoacetonitrile

Properties:
  Formula: C10H6N2O2
  Exact mass: 186.0429
  Mol weight: 186.17

Reactions:
  Indole-3-carbonyl nitrile + [Reduced NADPH---hemoprotein reductase] + Oxygen <=> 4-Hydroxyindole-3-carbonyl nitrile + [Oxidized NADPH---hemoprotein reductase] + H2O (R12232, EC 1.14.14.165)

Cross-references:
  PubChem: 384585076
